Glutathione biosynthesis in Leptospira interrogans serogroup Icterohaemorrhagiae serovar Lai (strain 56601)

Class: Sulfur metabolism

Sub-pathway: glutathione from L-cysteine and L-glutamate
Step 1 of 2: Glutamate--cysteine ligase, gene gshA (LA_2106), UniProt Q8F4D5, EC 6.3.2.2
  L-cysteine + L-glutamate + ATP = gamma-L-glutamyl-L-cysteine + ADP + phosphate + H(+) [RHEA:13285]
  Evidence for the pathway: by sequence model
